Organism: Homo sapiens
General function: Involved in neurotransmitter:sodium symporter activity

Associated metabolites:
Norepinephrine

Gene Ontology:
Component: cell part; integral to plasma membrane; membrane; membrane part; intrinsic to membrane; integral to membrane
Function: neurotransmitter:sodium symporter activity; transmembrane transporter activity; neurotransmitter transporter activity; transporter activity
Process: neurotransmitter transport; transport; establishment of localization

Protein: Norepinephrine transporter isoform 1 (UniProt Q9UQ04, HMDBP10772)